Equation: a 4'-hydroxyisoflavone + S-adenosyl-L-methionine = a 4'-methoxyisoflavone + S-adenosyl-L-homocysteine + H(+)
Left side:
- a 4'-hydroxyisoflavone [4'-hydroxyisoflavones]: CHEBI:63328; formula C15HO3R9, charge 0; SMILES *c1oc2c(*)c(*)c(*)c(*)c2c(=O)c1-c1c(*)c(*)c(O)c(*)c1*
- S-adenosyl-L-methionine [S-adenosyl-L-methionine zwitterion]: CHEBI:59789; formula C15H23N6O5S, charge 1; SMILES C[S+](CC[C@H]([NH3+])C(=O)[O-])C[C@H]1O[C@@H](n2cnc3c(N)ncnc32)[C@H](O)[C@@H]1O
Right side:
- a 4'-methoxyisoflavone [4'-methoxyisoflavones]: CHEBI:133959; formula C16H3O3R9, charge 0; SMILES *c1oc2c(*)c(*)c(*)c(*)c2c(=O)c1-c1c(*)c(*)c(OC)c(*)c1*
- S-adenosyl-L-homocysteine [S-adenosyl-L-homocysteine zwitterion]: CHEBI:57856; formula C14H20N6O5S, charge 0; SMILES Nc1ncnc2c1ncn2[C@@H]1O[C@H](CSCC[C@H]([NH3+])C(=O)[O-])[C@@H](O)[C@H]1O
- H(+) [hydron]: CHEBI:15378; formula H, charge 1; SMILES [H+]
Reaction SMILES (left to right): *C1=C(*)C(*)=C2C(=O)/C(C3=C(*)C(*)=C(O)C(*)=C3*)=C(/*)OC2=C1*.C[S+](CC[C@H]([NH3+])C(=O)[O-])C[C@H]1O[C@@H](N2C=NC3=C2N=CN=C3N)[C@H](O)[C@@H]1O>>*C1=C(*)C(*)=C2C(=O)/C(C3=C(*)C(*)=C(OC)C(*)=C3*)=C(/*)OC2=C1*.NC1=NC=NC2=C1N=CN2[C@@H]1O[C@H](CSCC[C@H]([NH3+])C(=O)[O-])[C@@H](O)[C@H]1O.[H+]
Status: approved, chemically balanced.

Enzymes curated in Swiss-Prot (4 proteins, 4 organisms):
- Glycyrrhiza echinata (Licorice): HI4'OMT (Q84KK6; experimental; PMID:12610212, PMID:17067644)
- Lotus japonicus (Lotus corniculatus var. japonicus): HI4'OMT (Q84KK4; experimental; PMID:12610212)
- Medicago truncatula (Barrel medic) (Medicago tribuloides): HI4'OMT (Q29U70; experimental; PMID:17172354)
- Pisum sativum (Garden pea) (Lathyrus oleraceus): HMM1 (O24305; experimental; PMID:17707445, PMID:1929414)

Literature: PMID:12610212, PMID:17172354, PMID:4452353

Enzyme classification: EC 2.1.1.46, isoflavone 4'-O-methyltransferase
Gene Ontology function: GO:0030746 isoflavone 4'-O-methyltransferase activity
Cross-references: MetaCyc ISOFLAVONE-4-O-METHYLTRANSFERASE-RXN
Rhea entry RHEA:31739.
